MetaCyc pathway: 3,6-anhydro-α-L-galactopyranose degradation

7 reactions in ModelSEED biochemistry, ordered through shared intermediates.

1. rxn01123 | ATP:2-dehydro-3-deoxy-D-gluconate 6-phosphotransferase | ATP + 2-keto-3-deoxygluconate <=> ADP + H+ + 2-Keto-3-deoxy-6-phosphogluconate | EC 2.7.1.178, 2.7.1.45; dG'0 -3.6 +/- 1.5 kcal/mol (dGPredictor)
2. rxn03884 | 2-dehydro-3-deoxy-D-gluconate-6-phosphate D-glyceraldehyde-3-phosphate-lyase | 2-Keto-3-deoxy-6-phosphogluconate <=> Pyruvate + Glyceraldehyde3-phosphate | EC 4.1.2.-, 4.1.2.14; dG'0 3.9 +/- 0.1 kcal/mol (openTECR)
3. rxn01124 | 2-Dehydro-3-deoxy-D-gluconate:NAD+ 5-oxidoreductase | NAD + 2-keto-3-deoxygluconate <=> NADH + H+ + 2,5-Diketo-3-deoxy-D-gluconate | EC 1.1.1.125, 1.1.1.127
4. rxn46576 | unnamed reaction | NAD + 2-keto-3-deoxy-L-galactonate <=> NADH + H+ + 2,5-Diketo-3-deoxy-D-gluconate | EC 1.1.1.389; dG'0 6.4 +/- 0.3 kcal/mol (eQuilibrator)
5. rxn45604 | unnamed reaction | 3,6-anhydro-alpha-L-galactopyranose <=> 3,6-anhydrogalactofuranose
6. rxn42287 | unnamed reaction | H2O + 3,6-anhydrogalactofuranose + NAD-P-OR-NOP <=> 2 H+ + NADH-P-OR-NOP + 3,6-anhydro-L-galactonate
7. rxn48149 | unnamed reaction | 3,6-anhydro-L-galactonate <=> 2-keto-3-deoxy-L-galactonate | EC 5.5.1.25; dG'0 -1.8 +/- 0.4 kcal/mol (eQuilibrator)

Classes: Sugar Degradation; Carbohydrate Degradation; Degradation/Utilization/Assimilation